MNXR174211: PNPase

Reaction: Nucleoside-Diphosphates (MNXM588202) = phosphate (MNXM9)
Not balanced or not checked.
Compounds:
- Nucleoside-Diphosphates (MNXM588202; seedM:cpd27685), C5H8O9P2*2, charge -2, SMILES [*][C@@H]1[C@H](O)[C@@H](COP(=O)([O-])OP(=O)([O-])O)O[C@H]1[*]
- phosphate (MNXM9; chebi:43474), HO4P, charge -2, SMILES [H]OP(=O)([O-])[O-]
EC numbers: 2.7.7.8 (polyribonucleotide nucleotidyltransferase)

The same reaction in each source database:
- ModelSEED rxn17714 (PNPase; 2.7.7.8-RXN.c; Polynucleotide phosphorylase; Polyribonucleotide nucleotidyltransferase; nucleoside diphosphate:polynucleotidyl transferase; polynucleotide phosphorylase; polyribonucleotide nucleotidyltransferase; polyribonucleotide phosphorylase; polyribonucleotide:phosphate nucleotidyltransferase): Phosphate = Nucleoside-Diphosphates
- ModelSEED rxn27530 (Polynucleotide phosphorylase; 2.7.7.8-RXN.d; PNPase; Polyribonucleotide nucleotidyltransferase; nucleoside diphosphate:polynucleotidyl transferase; polynucleotide phosphorylase; polyribonucleotide nucleotidyltransferase; polyribonucleotide phosphorylase; polyribonucleotide:phosphate nucleotidyltransferase): Phosphate = Nucleoside-Diphosphates
